MNXR100203: Alpha-N-acetylglucosaminyltransferase II

Reaction: UDP + Heparan sulfate, precursor 5 = UDP-N-acetyl-alpha-D-glucosamine + Heparan sulfate, precursor 4
Not balanced or not checked.

The same reaction in each source database:
- BiGG GLCNACT3g (Alpha-N-acetylglucosaminyltransferase II): H+ + Heparan sulfate, precursor 5 + UDP C9H11N2O12P2 = Heparan sulfate, precursor 4 + UDP-N-acetyl-D-glucosamine
